Reaction: H2O + 9-cis-Oleoyl-CoA <-> Coenzyme A + cis-Oleic acid (SABIO-RK)

Mus musculus: palmitoyl-CoA hydrolase (EC 3.1.2.2), Acot1 (O55137). Source: The peroxisome proliferator-induced cytosolic type I acyl-CoA thioesterase (CTE-I) is a serine-histidine-aspartic acid alpha /beta hydrolase (PMID 11694534).
  H2O + 9-cis-Oleoyl-CoA => Coenzyme A + cis-Oleic acid; tissue liver; recombinant; Km(9-cis-Oleoyl-CoA) 2.4e-06 M, Vmax 2.933e-06 mol s^-1 g^-1, concentration(9-cis-Oleoyl-CoA) 0 to 1e-05 M